RSM27 (SGD:S000003447)
Organism: Saccharomyces cerevisiae S288C
Type: Gene Ontology causal activity model

Annotated activities:
- RSM27 acts in mitochondrial translation [curator inference: PMID 11278769]
- RSM27 has structural constituent of ribosome [direct assay: PMID 11278769]
Other statements:
- RSM27 (located in mitochondrion) [high throughput direct assay: PMID 24769239]
- RSM27 (part of mitochondrial small ribosomal subunit) [direct assay: PMID 11278769]